PI3K signalling regulates both choline and glucose metabolism
Metabolic effects of signal transduction inhibition in cancer assessed by magnetic resonance spectroscopy. Siver Andreas Moestue, et al. Mol Oncol. 2011 Jun;5(3):224-241. PMC5528296, Figure 2

PI3K signalling regulates both choline and glucose metabolism. The PI3K/AKT/MTOR signalling pathway regulates both choline and glucose metabolism by controlling the activity of key enzymes on different levels in both these metabolic pathways. Elliptic shapes represent proteins whereas rectangular shapes represent metabolites or metabolic pathways. Solid lines represent metabolic conversion, dotted lines represent the regulatory effects from oncogenic signalling transducers (red) on metabolic enzymes (blue). Abbreviations: CHK: choline kinase, PCYT1A: choline phosphate cytidylyl transferase alpha, PLA: phospholipase A, PLC: phospholipase C, PLD: phospholipase D, GDPD: glycerophosphodiester phosphodiesterase, PDK: pyruvate dehydrogenase kinase, PDH: pyruvate dehydrogenase, LDH: lactate dehydrogenase, TCA: tricarboxylic acid, PTEN: phosphatase and tensin homologue; TIGAR: TP53‐induced glycolysis and apoptosis regulator, PI3K: phosphatidylinositol‐3‐kinase, MTOR: mammalian target of rapamycin, AKT: v‐akt murine thymoma viral oncogene homologue 1, HIF‐1: hypoxia‐inducible factor 1. (For interpretation of the references to colour in this figure legend, the reader is referred to the web version of this article.)

Automatic matches of the figure's words to Homo sapiens gene names (unchecked): TIGAR, PTEN, PCYT1A, MYC, MTOR
